# Eburnamonine
KEGG compound C09149
Also called: Vinburnine

[Properties]
  Formula: C19H22N2O
  Exact mass: 294.1732
  Mol weight: 294.39

[Classification]
  Phytochemical compounds > Alkaloids > Alkaloids derived from tryptophan and anthranilic acid > Indole alkaloids

[Comment]
  Same as: D08676

[Cross-references]
  CAS: 4880-88-0
  PubChem: 11341
  ChEBI: 4740
  KNApSAcK: C00001714
  NIKKAJI: J12.783C
